Schematic representation of the E2/ESR1/CD36/PPARA pathway in skeletal muscle cells
Inhibitory effect of 17β-estradiol on triglyceride synthesis in skeletal muscle cells is dependent on ESR1 and not ESR2. Quan Liu, et al. Mol Med Rep. 2019 Jun;19(6):5087-5096. PMC6522926, F5

Schematic representation of the E2/ESR1/CD36/PPARα pathway in skeletal muscle cells. PPRE, PPAR response element; PPARα, peroxisome proliferator activated receptor α; E2, 17β-estradiol; PA, palmitic acid; CD36, CD36 molecule; ESR, estrogen receptor; FASN, fatty acid synthase; TG, triglycerides; PLIN2, perilipin 2.

Candidate Homo sapiens genes, from OCR of the figure and alias matching: CD36, FASN, TG
Candidate Mus musculus genes, from OCR of the figure and alias matching: Cd36, Fasn, Tg
